Regulon: PdxQ regulon
Organism: Mycobacterium smegmatis str. MC2 155
Source: RegPrecise 3
Regulator type: Transcription factor
Size: 2 genes in 2 operons
Method: comparative genomics reconstruction; positions are relative to the first gene's start codon
Biological process: Pyridoxine/pyridoxal homeostasis; Metabolite transport
Effector: Pyridoxal-5-phosphate
Regulator family: GntR/MocR
Regulator locus tag: MSMEG_0426
Regulog: PdxQ - Mycobacteriaceae

Regulated operons:
- pdxQ. Site: AGCGCTACTCT-(15)-ACGATAGCACC at -55 (score 8.7). Genes: pdxQ (MSMEG_0426): Transcriptional regulator, GntR/MocR family.
- PF00892. Site: GGTGCTATCGT-(15)-AGAGTAGCGCT at -16 (score 8.7). Genes: PF00892 (MSMEG_0425): Permease of the drug/metabolite transporter (DMT) superfamily.
